Coenzyme A biosynthesis in Desulforudis audaxviator (strain MP104C)

Class: Cofactor biosynthesis

Sub-pathway: CoA from (R)-pantothenate
Step 4 of 5: Phosphopantetheine adenylyltransferase, gene coaD (Daud_0633), UniProt B1I2E4, EC 2.7.7.3
  (R)-4'-phosphopantetheine + ATP + H(+) = 3'-dephospho-CoA + diphosphate [RHEA:19801]
  Cofactors: Mg(2+)
  Location: Cytoplasm
  Function: Reversibly transfers an adenylyl group from ATP to 4'-phosphopantetheine, yielding dephospho-CoA (dPCoA) and pyrophosphate.
  Evidence for the pathway: by sequence model
